TRAPPC6A (trafficking protein particle complex subunit 6A)
Homo sapiens, PhosphoSitePlus regulatory sites

UniProt: O75865

Modified sites with a known effect (2):
- S35 phosphorylation: GGQKMSLsVLEGMGF | domain TRAPP | function: molecular association, regulation; intracellular localization; protein conformation | process: apoptosis, induced | protein binding: TIAF1 (induced) | note: Mutant proteins do not cause aggregation or caspase activation. ; protein aggregation, Ser35 phosphorylation is essential for relocation of TPC6A to the nucleolus and pTyr112 needed for relocation to the cytoplasm | PMID 25650666; 27551439
- Y112 phosphorylation: PMASGLQyLEEAPKF | domain TRAPP | function: intracellular localization; protein conformation | process: apoptosis, induced | note: Mutant proteins do not cause aggregation or caspase activation. ; protein aggregation, Ser35 phosphorylation is essential for relocation of TPC6A to the nucleolus and pTyr112 needed for relocation to the cytoplasm | PMID 25650666; 27551439
